MMUT (Homo sapiens): relations recorded in PANTHER
Pathway Commons derived these pairs by rule from the database's reactions. Any PMIDs belong to those reactions, and may not test the pair.

MMUT catalyses a step that follows the step catalysed by MCEE [PMID 1346616, 1670635, 1970180, 1977311, 2567699, 7909321 and 13 more].